Organism: Homo sapiens
Source: CollecTRI2
Regulator class: other regulator or complex
Content: signed links from curated resources and from text mining of abstracts (ExTRI2); counts in brackets are statements of an increase or a decrease

Activated targets (2):
- MKI67 (marker of proliferation Ki-67): GOA; PMID 28342807
- PCNA (proliferating cell nuclear antigen): GOA; PMID 28342807

Regulator: GJA1 (gap junction protein alpha 1)
